RHEA:50308: steroid 21-monooxygenase

Enzyme classification: EC 1.14.14.16, steroid 21-monooxygenase
Equation: 17alpha-hydroxyprogesterone + reduced [NADPH--hemoprotein reductase] + O2 = 11-deoxycortisol + oxidized [NADPH--hemoprotein reductase] + H2O + H(+)
Left side:
- 17alpha-hydroxyprogesterone [17α-hydroxyprogesterone]: CHEBI:17252; formula C21H30O3, charge 0; SMILES CC(=O)[C@@]1(O)CC[C@H]2[C@@H]3CCC4=CC(=O)CC[C@]4(C)[C@H]3CC[C@@]21C
- reduced [NADPH--hemoprotein reductase]: GENERIC:11964; reactive part FMNH2 (CHEBI:57618)
- O2 [dioxygen]: CHEBI:15379; formula O2, charge 0; SMILES O=O
Right side:
- 11-deoxycortisol: CHEBI:28324; formula C21H30O4, charge 0; SMILES C[C@]12CCC(=O)C=C1CC[C@@H]1[C@@H]2CC[C@@]2(C)[C@H]1CC[C@]2(O)C(=O)CO
- oxidized [NADPH--hemoprotein reductase]: GENERIC:11965; reactive part FMN (CHEBI:58210)
- H2O [water]: CHEBI:15377; formula H2O, charge 0; SMILES O
- H(+) [hydron]: CHEBI:15378; formula H, charge 1; SMILES [H+]
Reaction SMILES (left to right): [H][C@@]12CCC3=CC(=O)CC[C@]3(C)[C@@]1([H])CC[C@@]1(C)[C@@]2([H])CC[C@]1(O)C(C)=O.CC1=C(C)C=C2C(=C1)NC1=C(NC(=O)NC1=O)N2C[C@H](O)[C@H](O)[C@H](O)COP(=O)([O-])[O-].O=O>>[H][C@@]12CCC3=CC(=O)CC[C@]3(C)[C@@]1([H])CC[C@@]1(C)[C@@]2([H])CC[C@]1(O)C(=O)CO.CC1=C(C)C=C2C(=C1)/N=C1/C(=O)[N-]C(=O)N=C1N2C[C@H](O)[C@H](O)[C@H](O)COP(=O)([O-])[O-].[H]O[H].[H+]
Status: approved, chemically balanced.
Gene Ontology function: GO:0103069 17-hydroxyprogesterone 21-hydroxylase activity
Cross-references: MetaCyc RXN66-356; KEGG R03326
Specific form of: a C21-steroid + reduced [NADPH--hemoprotein reductase] + O2 = a 21-hydroxy-C21-steroid + oxidized [NADPH--hemoprotein reductase] + H2O + H(+) (RHEA:65612)

Enzymes curated in Swiss-Prot (9 proteins, 9 organisms):
- Bos taurus (Bovine): CYP21, Steroid 21-hydroxylase (P00191; physiological direction left-to-right; experimental; PMID:22262854, PMID:25855791)
- Homo sapiens (Human): CYP21A2, Steroid 21-hydroxylase (P08686; physiological direction left-to-right; experimental; PMID:16984992, PMID:22014889, PMID:25855791, PMID:27721825)
- Canis lupus (Gray wolf): CYP21, Steroid 21-hydroxylase (Q2LCM1; by similarity)
- Canis lupus familiaris (Dog) (Canis familiaris): CYP21, Steroid 21-hydroxylase (Q8WNW0; by similarity)
- Felis catus (Cat) (Felis silvestris catus): CYP21, Steroid 21-hydroxylase (Q2LA60; by similarity)
- Lynx lynx (Eurasian lynx) (Felis lynx): CYP21, Steroid 21-hydroxylase (Q2LA59; by similarity)
- Mus musculus (Mouse): Cyp21, Steroid 21-hydroxylase (P03940; physiological direction left-to-right; by similarity)
- Rattus norvegicus (Rat): Cyp21, Steroid 21-hydroxylase (Q64562; physiological direction left-to-right; by similarity)
- Sus scrofa (Pig): CYP21, Steroid 21-hydroxylase (P15540; physiological direction left-to-right; by similarity)

Literature: PMID:13031650, PMID:16597434, PMID:25855791, PMID:13416221, PMID:6767716, PMID:14934270, PMID:14568563
